Caption: GCN4 and amino acid biosynthesis. Predictions by SVM match well with the known biology of Gcn4 control mechanisms. Pathway map generated taken from the Pathway Tool Omics Viewer at SGD (Christie et al. )
Paper: Machine learning for regulatory analysis and transcription factor target prediction in yeast. Dustin T. Holloway, et al. Syst Synth Biol. 2007 Mar;1(1):25-46. PMC2533145, F9
Pathway figure: GCN4 and amino acid biosynthesis
